4-(5-benzo(1,3)dioxol-5-yl-4-pyridin-2-yl-1H-imidazol-2-yl)benzamide (part 93 of 119)
Homo sapiens, Comparative Toxicogenomics Database, MeSH C459179

- [NOG protein co-treated with Phenylmercuric Acetate co-treated with dorsomorphin co-treated with 4-(5-benzo(1,3)dioxol-5-yl-4-pyridin-2-yl-1H-imidazol-2-yl)benzamide] results in decreased expression of ZFP30 mRNA (PMID 27188386)
- [NOG protein co-treated with Phenylmercuric Acetate co-treated with dorsomorphin co-treated with 4-(5-benzo(1,3)dioxol-5-yl-4-pyridin-2-yl-1H-imidazol-2-yl)benzamide] results in decreased expression of ZFP37 mRNA (PMID 27188386)
- [NOG protein co-treated with Phenylmercuric Acetate co-treated with dorsomorphin co-treated with 4-(5-benzo(1,3)dioxol-5-yl-4-pyridin-2-yl-1H-imidazol-2-yl)benzamide] results in decreased expression of ZFP69B mRNA (PMID 27188386)
- [NOG protein co-treated with Phenylmercuric Acetate co-treated with dorsomorphin co-treated with 4-(5-benzo(1,3)dioxol-5-yl-4-pyridin-2-yl-1H-imidazol-2-yl)benzamide] results in decreased expression of ZFP82 mRNA (PMID 27188386)
- [NOG protein co-treated with Phenylmercuric Acetate co-treated with dorsomorphin co-treated with 4-(5-benzo(1,3)dioxol-5-yl-4-pyridin-2-yl-1H-imidazol-2-yl)benzamide] results in decreased expression of ZFP90 mRNA (PMID 27188386)
- [NOG protein co-treated with Phenylmercuric Acetate co-treated with dorsomorphin co-treated with 4-(5-benzo(1,3)dioxol-5-yl-4-pyridin-2-yl-1H-imidazol-2-yl)benzamide] results in decreased expression of ZFR2 mRNA (PMID 27188386)
- [NOG protein co-treated with Phenylmercuric Acetate co-treated with dorsomorphin co-treated with 4-(5-benzo(1,3)dioxol-5-yl-4-pyridin-2-yl-1H-imidazol-2-yl)benzamide] results in decreased expression of ZGRF1 mRNA (PMID 27188386)
- [NOG protein co-treated with Phenylmercuric Acetate co-treated with dorsomorphin co-treated with 4-(5-benzo(1,3)dioxol-5-yl-4-pyridin-2-yl-1H-imidazol-2-yl)benzamide] results in decreased expression of ZIC2 mRNA (PMID 27188386)
- [NOG protein co-treated with Phenylmercuric Acetate co-treated with dorsomorphin co-treated with 4-(5-benzo(1,3)dioxol-5-yl-4-pyridin-2-yl-1H-imidazol-2-yl)benzamide] results in decreased expression of ZIC5 mRNA (PMID 27188386)
- [NOG protein co-treated with Phenylmercuric Acetate co-treated with dorsomorphin co-treated with 4-(5-benzo(1,3)dioxol-5-yl-4-pyridin-2-yl-1H-imidazol-2-yl)benzamide] results in decreased expression of ZIK1 mRNA (PMID 27188386)
- [NOG protein co-treated with Phenylmercuric Acetate co-treated with dorsomorphin co-treated with 4-(5-benzo(1,3)dioxol-5-yl-4-pyridin-2-yl-1H-imidazol-2-yl)benzamide] results in decreased expression of ZMYM2 mRNA (PMID 27188386)
- [NOG protein co-treated with Phenylmercuric Acetate co-treated with dorsomorphin co-treated with 4-(5-benzo(1,3)dioxol-5-yl-4-pyridin-2-yl-1H-imidazol-2-yl)benzamide] results in decreased expression of ZNF101 mRNA (PMID 27188386)
- [NOG protein co-treated with Phenylmercuric Acetate co-treated with dorsomorphin co-treated with 4-(5-benzo(1,3)dioxol-5-yl-4-pyridin-2-yl-1H-imidazol-2-yl)benzamide] results in decreased expression of ZNF10 mRNA (PMID 27188386)
- [NOG protein co-treated with Phenylmercuric Acetate co-treated with dorsomorphin co-treated with 4-(5-benzo(1,3)dioxol-5-yl-4-pyridin-2-yl-1H-imidazol-2-yl)benzamide] results in decreased expression of ZNF141 mRNA (PMID 27188386)
- [NOG protein co-treated with Phenylmercuric Acetate co-treated with dorsomorphin co-treated with 4-(5-benzo(1,3)dioxol-5-yl-4-pyridin-2-yl-1H-imidazol-2-yl)benzamide] results in decreased expression of ZNF146 mRNA (PMID 27188386)
- [NOG protein co-treated with Phenylmercuric Acetate co-treated with dorsomorphin co-treated with 4-(5-benzo(1,3)dioxol-5-yl-4-pyridin-2-yl-1H-imidazol-2-yl)benzamide] results in decreased expression of ZNF148 mRNA (PMID 27188386)
- [NOG protein co-treated with Phenylmercuric Acetate co-treated with dorsomorphin co-treated with 4-(5-benzo(1,3)dioxol-5-yl-4-pyridin-2-yl-1H-imidazol-2-yl)benzamide] results in decreased expression of ZNF160 mRNA (PMID 27188386)
- [NOG protein co-treated with Phenylmercuric Acetate co-treated with dorsomorphin co-treated with 4-(5-benzo(1,3)dioxol-5-yl-4-pyridin-2-yl-1H-imidazol-2-yl)benzamide] results in decreased expression of ZNF177 mRNA (PMID 27188386)
- [NOG protein co-treated with Phenylmercuric Acetate co-treated with dorsomorphin co-treated with 4-(5-benzo(1,3)dioxol-5-yl-4-pyridin-2-yl-1H-imidazol-2-yl)benzamide] results in decreased expression of ZNF18 mRNA (PMID 27188386)
- [NOG protein co-treated with Phenylmercuric Acetate co-treated with dorsomorphin co-treated with 4-(5-benzo(1,3)dioxol-5-yl-4-pyridin-2-yl-1H-imidazol-2-yl)benzamide] results in decreased expression of ZNF207 mRNA (PMID 27188386)
- [NOG protein co-treated with Phenylmercuric Acetate co-treated with dorsomorphin co-treated with 4-(5-benzo(1,3)dioxol-5-yl-4-pyridin-2-yl-1H-imidazol-2-yl)benzamide] results in decreased expression of ZNF214 mRNA (PMID 27188386)
- [NOG protein co-treated with Phenylmercuric Acetate co-treated with dorsomorphin co-treated with 4-(5-benzo(1,3)dioxol-5-yl-4-pyridin-2-yl-1H-imidazol-2-yl)benzamide] results in decreased expression of ZNF217 mRNA (PMID 27188386)
- [NOG protein co-treated with Phenylmercuric Acetate co-treated with dorsomorphin co-treated with 4-(5-benzo(1,3)dioxol-5-yl-4-pyridin-2-yl-1H-imidazol-2-yl)benzamide] results in decreased expression of ZNF223 mRNA (PMID 27188386)
- [NOG protein co-treated with Phenylmercuric Acetate co-treated with dorsomorphin co-treated with 4-(5-benzo(1,3)dioxol-5-yl-4-pyridin-2-yl-1H-imidazol-2-yl)benzamide] results in decreased expression of ZNF224 mRNA (PMID 27188386)
- [NOG protein co-treated with Phenylmercuric Acetate co-treated with dorsomorphin co-treated with 4-(5-benzo(1,3)dioxol-5-yl-4-pyridin-2-yl-1H-imidazol-2-yl)benzamide] results in decreased expression of ZNF236 mRNA (PMID 27188386)
- [NOG protein co-treated with Phenylmercuric Acetate co-treated with dorsomorphin co-treated with 4-(5-benzo(1,3)dioxol-5-yl-4-pyridin-2-yl-1H-imidazol-2-yl)benzamide] results in decreased expression of ZNF253 mRNA (PMID 27188386)
- [NOG protein co-treated with Phenylmercuric Acetate co-treated with dorsomorphin co-treated with 4-(5-benzo(1,3)dioxol-5-yl-4-pyridin-2-yl-1H-imidazol-2-yl)benzamide] results in decreased expression of ZNF256 mRNA (PMID 27188386)
- [NOG protein co-treated with Phenylmercuric Acetate co-treated with dorsomorphin co-treated with 4-(5-benzo(1,3)dioxol-5-yl-4-pyridin-2-yl-1H-imidazol-2-yl)benzamide] results in decreased expression of ZNF280A mRNA (PMID 27188386)
- [NOG protein co-treated with Phenylmercuric Acetate co-treated with dorsomorphin co-treated with 4-(5-benzo(1,3)dioxol-5-yl-4-pyridin-2-yl-1H-imidazol-2-yl)benzamide] results in decreased expression of ZNF280B mRNA (PMID 27188386)
- [NOG protein co-treated with Phenylmercuric Acetate co-treated with dorsomorphin co-treated with 4-(5-benzo(1,3)dioxol-5-yl-4-pyridin-2-yl-1H-imidazol-2-yl)benzamide] results in decreased expression of ZNF280C mRNA (PMID 27188386)
- [NOG protein co-treated with Phenylmercuric Acetate co-treated with dorsomorphin co-treated with 4-(5-benzo(1,3)dioxol-5-yl-4-pyridin-2-yl-1H-imidazol-2-yl)benzamide] results in decreased expression of ZNF287 mRNA (PMID 27188386)
- [NOG protein co-treated with Phenylmercuric Acetate co-treated with dorsomorphin co-treated with 4-(5-benzo(1,3)dioxol-5-yl-4-pyridin-2-yl-1H-imidazol-2-yl)benzamide] results in decreased expression of ZNF37BP mRNA (PMID 27188386)
- [NOG protein co-treated with Phenylmercuric Acetate co-treated with dorsomorphin co-treated with 4-(5-benzo(1,3)dioxol-5-yl-4-pyridin-2-yl-1H-imidazol-2-yl)benzamide] results in decreased expression of ZNF382 mRNA (PMID 27188386)
- [NOG protein co-treated with Phenylmercuric Acetate co-treated with dorsomorphin co-treated with 4-(5-benzo(1,3)dioxol-5-yl-4-pyridin-2-yl-1H-imidazol-2-yl)benzamide] results in decreased expression of ZNF385B mRNA (PMID 27188386)
- [NOG protein co-treated with Phenylmercuric Acetate co-treated with dorsomorphin co-treated with 4-(5-benzo(1,3)dioxol-5-yl-4-pyridin-2-yl-1H-imidazol-2-yl)benzamide] results in decreased expression of ZNF385C mRNA (PMID 27188386)
- [NOG protein co-treated with Phenylmercuric Acetate co-treated with dorsomorphin co-treated with 4-(5-benzo(1,3)dioxol-5-yl-4-pyridin-2-yl-1H-imidazol-2-yl)benzamide] results in decreased expression of ZNF385D mRNA (PMID 27188386)
- [NOG protein co-treated with Phenylmercuric Acetate co-treated with dorsomorphin co-treated with 4-(5-benzo(1,3)dioxol-5-yl-4-pyridin-2-yl-1H-imidazol-2-yl)benzamide] results in decreased expression of ZNF391 mRNA (PMID 27188386)
- [NOG protein co-treated with Phenylmercuric Acetate co-treated with dorsomorphin co-treated with 4-(5-benzo(1,3)dioxol-5-yl-4-pyridin-2-yl-1H-imidazol-2-yl)benzamide] results in decreased expression of ZNF395 mRNA (PMID 27188386)
- [NOG protein co-treated with Phenylmercuric Acetate co-treated with dorsomorphin co-treated with 4-(5-benzo(1,3)dioxol-5-yl-4-pyridin-2-yl-1H-imidazol-2-yl)benzamide] results in decreased expression of ZNF397 mRNA (PMID 27188386)
- [NOG protein co-treated with Phenylmercuric Acetate co-treated with dorsomorphin co-treated with 4-(5-benzo(1,3)dioxol-5-yl-4-pyridin-2-yl-1H-imidazol-2-yl)benzamide] results in decreased expression of ZNF416 mRNA (PMID 27188386)
- [NOG protein co-treated with Phenylmercuric Acetate co-treated with dorsomorphin co-treated with 4-(5-benzo(1,3)dioxol-5-yl-4-pyridin-2-yl-1H-imidazol-2-yl)benzamide] results in decreased expression of ZNF436-AS1 mRNA (PMID 27188386)
- [NOG protein co-treated with Phenylmercuric Acetate co-treated with dorsomorphin co-treated with 4-(5-benzo(1,3)dioxol-5-yl-4-pyridin-2-yl-1H-imidazol-2-yl)benzamide] results in decreased expression of ZNF439 mRNA (PMID 27188386)
- [NOG protein co-treated with Phenylmercuric Acetate co-treated with dorsomorphin co-treated with 4-(5-benzo(1,3)dioxol-5-yl-4-pyridin-2-yl-1H-imidazol-2-yl)benzamide] results in decreased expression of ZNF44 mRNA (PMID 27188386)
- [NOG protein co-treated with Phenylmercuric Acetate co-treated with dorsomorphin co-treated with 4-(5-benzo(1,3)dioxol-5-yl-4-pyridin-2-yl-1H-imidazol-2-yl)benzamide] results in decreased expression of ZNF483 mRNA (PMID 27188386)
- [NOG protein co-treated with Phenylmercuric Acetate co-treated with dorsomorphin co-treated with 4-(5-benzo(1,3)dioxol-5-yl-4-pyridin-2-yl-1H-imidazol-2-yl)benzamide] results in decreased expression of ZNF493 mRNA (PMID 27188386)
- [NOG protein co-treated with Phenylmercuric Acetate co-treated with dorsomorphin co-treated with 4-(5-benzo(1,3)dioxol-5-yl-4-pyridin-2-yl-1H-imidazol-2-yl)benzamide] results in decreased expression of ZNF501 mRNA (PMID 27188386)
- [NOG protein co-treated with Phenylmercuric Acetate co-treated with dorsomorphin co-treated with 4-(5-benzo(1,3)dioxol-5-yl-4-pyridin-2-yl-1H-imidazol-2-yl)benzamide] results in decreased expression of ZNF503-AS2 mRNA (PMID 27188386)
- [NOG protein co-treated with Phenylmercuric Acetate co-treated with dorsomorphin co-treated with 4-(5-benzo(1,3)dioxol-5-yl-4-pyridin-2-yl-1H-imidazol-2-yl)benzamide] results in decreased expression of ZNF503 mRNA (PMID 27188386)
- [NOG protein co-treated with Phenylmercuric Acetate co-treated with dorsomorphin co-treated with 4-(5-benzo(1,3)dioxol-5-yl-4-pyridin-2-yl-1H-imidazol-2-yl)benzamide] results in decreased expression of ZNF510 mRNA (PMID 27188386)
- [NOG protein co-treated with Phenylmercuric Acetate co-treated with dorsomorphin co-treated with 4-(5-benzo(1,3)dioxol-5-yl-4-pyridin-2-yl-1H-imidazol-2-yl)benzamide] results in decreased expression of ZNF514 mRNA (PMID 27188386)
- [NOG protein co-treated with Phenylmercuric Acetate co-treated with dorsomorphin co-treated with 4-(5-benzo(1,3)dioxol-5-yl-4-pyridin-2-yl-1H-imidazol-2-yl)benzamide] results in decreased expression of ZNF518A mRNA (PMID 27188386)
- [NOG protein co-treated with Phenylmercuric Acetate co-treated with dorsomorphin co-treated with 4-(5-benzo(1,3)dioxol-5-yl-4-pyridin-2-yl-1H-imidazol-2-yl)benzamide] results in decreased expression of ZNF518B mRNA (PMID 27188386)
- [NOG protein co-treated with Phenylmercuric Acetate co-treated with dorsomorphin co-treated with 4-(5-benzo(1,3)dioxol-5-yl-4-pyridin-2-yl-1H-imidazol-2-yl)benzamide] results in decreased expression of ZNF519 mRNA (PMID 27188386)
- [NOG protein co-treated with Phenylmercuric Acetate co-treated with dorsomorphin co-treated with 4-(5-benzo(1,3)dioxol-5-yl-4-pyridin-2-yl-1H-imidazol-2-yl)benzamide] results in decreased expression of ZNF521 mRNA (PMID 27188386)
- [NOG protein co-treated with Phenylmercuric Acetate co-treated with dorsomorphin co-treated with 4-(5-benzo(1,3)dioxol-5-yl-4-pyridin-2-yl-1H-imidazol-2-yl)benzamide] results in decreased expression of ZNF529 mRNA (PMID 27188386)
- [NOG protein co-treated with Phenylmercuric Acetate co-treated with dorsomorphin co-treated with 4-(5-benzo(1,3)dioxol-5-yl-4-pyridin-2-yl-1H-imidazol-2-yl)benzamide] results in decreased expression of ZNF551 mRNA (PMID 27188386)
- [NOG protein co-treated with Phenylmercuric Acetate co-treated with dorsomorphin co-treated with 4-(5-benzo(1,3)dioxol-5-yl-4-pyridin-2-yl-1H-imidazol-2-yl)benzamide] results in decreased expression of ZNF555 mRNA (PMID 27188386)
- [NOG protein co-treated with Phenylmercuric Acetate co-treated with dorsomorphin co-treated with 4-(5-benzo(1,3)dioxol-5-yl-4-pyridin-2-yl-1H-imidazol-2-yl)benzamide] results in decreased expression of ZNF569 mRNA (PMID 27188386)
- [NOG protein co-treated with Phenylmercuric Acetate co-treated with dorsomorphin co-treated with 4-(5-benzo(1,3)dioxol-5-yl-4-pyridin-2-yl-1H-imidazol-2-yl)benzamide] results in decreased expression of ZNF570 mRNA (PMID 27188386)
- [NOG protein co-treated with Phenylmercuric Acetate co-treated with dorsomorphin co-treated with 4-(5-benzo(1,3)dioxol-5-yl-4-pyridin-2-yl-1H-imidazol-2-yl)benzamide] results in decreased expression of ZNF573 mRNA (PMID 27188386)
- [NOG protein co-treated with Phenylmercuric Acetate co-treated with dorsomorphin co-treated with 4-(5-benzo(1,3)dioxol-5-yl-4-pyridin-2-yl-1H-imidazol-2-yl)benzamide] results in decreased expression of ZNF57 mRNA (PMID 27188386)
- [NOG protein co-treated with Phenylmercuric Acetate co-treated with dorsomorphin co-treated with 4-(5-benzo(1,3)dioxol-5-yl-4-pyridin-2-yl-1H-imidazol-2-yl)benzamide] results in decreased expression of ZNF589 mRNA (PMID 27188386)
- [NOG protein co-treated with Phenylmercuric Acetate co-treated with dorsomorphin co-treated with 4-(5-benzo(1,3)dioxol-5-yl-4-pyridin-2-yl-1H-imidazol-2-yl)benzamide] results in decreased expression of ZNF605 mRNA (PMID 27188386)
- [NOG protein co-treated with Phenylmercuric Acetate co-treated with dorsomorphin co-treated with 4-(5-benzo(1,3)dioxol-5-yl-4-pyridin-2-yl-1H-imidazol-2-yl)benzamide] results in decreased expression of ZNF606 mRNA (PMID 27188386)
- [NOG protein co-treated with Phenylmercuric Acetate co-treated with dorsomorphin co-treated with 4-(5-benzo(1,3)dioxol-5-yl-4-pyridin-2-yl-1H-imidazol-2-yl)benzamide] results in decreased expression of ZNF610 mRNA (PMID 27188386)
- [NOG protein co-treated with Phenylmercuric Acetate co-treated with dorsomorphin co-treated with 4-(5-benzo(1,3)dioxol-5-yl-4-pyridin-2-yl-1H-imidazol-2-yl)benzamide] results in decreased expression of ZNF616 mRNA (PMID 27188386)
- [NOG protein co-treated with Phenylmercuric Acetate co-treated with dorsomorphin co-treated with 4-(5-benzo(1,3)dioxol-5-yl-4-pyridin-2-yl-1H-imidazol-2-yl)benzamide] results in decreased expression of ZNF625 mRNA (PMID 27188386)
- [NOG protein co-treated with Phenylmercuric Acetate co-treated with dorsomorphin co-treated with 4-(5-benzo(1,3)dioxol-5-yl-4-pyridin-2-yl-1H-imidazol-2-yl)benzamide] results in decreased expression of ZNF649 mRNA (PMID 27188386)
- [NOG protein co-treated with Phenylmercuric Acetate co-treated with dorsomorphin co-treated with 4-(5-benzo(1,3)dioxol-5-yl-4-pyridin-2-yl-1H-imidazol-2-yl)benzamide] results in decreased expression of ZNF652 mRNA (PMID 27188386)
- [NOG protein co-treated with Phenylmercuric Acetate co-treated with dorsomorphin co-treated with 4-(5-benzo(1,3)dioxol-5-yl-4-pyridin-2-yl-1H-imidazol-2-yl)benzamide] results in decreased expression of ZNF653 mRNA (PMID 27188386)
- [NOG protein co-treated with Phenylmercuric Acetate co-treated with dorsomorphin co-treated with 4-(5-benzo(1,3)dioxol-5-yl-4-pyridin-2-yl-1H-imidazol-2-yl)benzamide] results in decreased expression of ZNF678 mRNA (PMID 27188386)
- [NOG protein co-treated with Phenylmercuric Acetate co-treated with dorsomorphin co-treated with 4-(5-benzo(1,3)dioxol-5-yl-4-pyridin-2-yl-1H-imidazol-2-yl)benzamide] results in decreased expression of ZNF695 mRNA (PMID 27188386)
- [NOG protein co-treated with Phenylmercuric Acetate co-treated with dorsomorphin co-treated with 4-(5-benzo(1,3)dioxol-5-yl-4-pyridin-2-yl-1H-imidazol-2-yl)benzamide] results in decreased expression of ZNF709 mRNA (PMID 27188386)
- [NOG protein co-treated with Phenylmercuric Acetate co-treated with dorsomorphin co-treated with 4-(5-benzo(1,3)dioxol-5-yl-4-pyridin-2-yl-1H-imidazol-2-yl)benzamide] results in decreased expression of ZNF717 mRNA (PMID 27188386)
- [NOG protein co-treated with Phenylmercuric Acetate co-treated with dorsomorphin co-treated with 4-(5-benzo(1,3)dioxol-5-yl-4-pyridin-2-yl-1H-imidazol-2-yl)benzamide] results in decreased expression of ZNF749 mRNA (PMID 27188386)
- [NOG protein co-treated with Phenylmercuric Acetate co-treated with dorsomorphin co-treated with 4-(5-benzo(1,3)dioxol-5-yl-4-pyridin-2-yl-1H-imidazol-2-yl)benzamide] results in decreased expression of ZNF763 mRNA (PMID 27188386)
- [NOG protein co-treated with Phenylmercuric Acetate co-treated with dorsomorphin co-treated with 4-(5-benzo(1,3)dioxol-5-yl-4-pyridin-2-yl-1H-imidazol-2-yl)benzamide] results in decreased expression of ZNF766 mRNA (PMID 27188386)
- [NOG protein co-treated with Phenylmercuric Acetate co-treated with dorsomorphin co-treated with 4-(5-benzo(1,3)dioxol-5-yl-4-pyridin-2-yl-1H-imidazol-2-yl)benzamide] results in decreased expression of ZNF775 mRNA (PMID 27188386)
- [NOG protein co-treated with Phenylmercuric Acetate co-treated with dorsomorphin co-treated with 4-(5-benzo(1,3)dioxol-5-yl-4-pyridin-2-yl-1H-imidazol-2-yl)benzamide] results in decreased expression of ZNF77 mRNA (PMID 27188386)
- [NOG protein co-treated with Phenylmercuric Acetate co-treated with dorsomorphin co-treated with 4-(5-benzo(1,3)dioxol-5-yl-4-pyridin-2-yl-1H-imidazol-2-yl)benzamide] results in decreased expression of ZNF780A mRNA (PMID 27188386)
- [NOG protein co-treated with Phenylmercuric Acetate co-treated with dorsomorphin co-treated with 4-(5-benzo(1,3)dioxol-5-yl-4-pyridin-2-yl-1H-imidazol-2-yl)benzamide] results in decreased expression of ZNF785 mRNA (PMID 27188386)
- [NOG protein co-treated with Phenylmercuric Acetate co-treated with dorsomorphin co-treated with 4-(5-benzo(1,3)dioxol-5-yl-4-pyridin-2-yl-1H-imidazol-2-yl)benzamide] results in decreased expression of ZNF788P mRNA (PMID 27188386)
- [NOG protein co-treated with Phenylmercuric Acetate co-treated with dorsomorphin co-treated with 4-(5-benzo(1,3)dioxol-5-yl-4-pyridin-2-yl-1H-imidazol-2-yl)benzamide] results in decreased expression of ZNF826P mRNA (PMID 27188386)
- [NOG protein co-treated with Phenylmercuric Acetate co-treated with dorsomorphin co-treated with 4-(5-benzo(1,3)dioxol-5-yl-4-pyridin-2-yl-1H-imidazol-2-yl)benzamide] results in decreased expression of ZNF84 mRNA (PMID 27188386)
- [NOG protein co-treated with Phenylmercuric Acetate co-treated with dorsomorphin co-treated with 4-(5-benzo(1,3)dioxol-5-yl-4-pyridin-2-yl-1H-imidazol-2-yl)benzamide] results in decreased expression of ZNF850 mRNA (PMID 27188386)
- [NOG protein co-treated with Phenylmercuric Acetate co-treated with dorsomorphin co-treated with 4-(5-benzo(1,3)dioxol-5-yl-4-pyridin-2-yl-1H-imidazol-2-yl)benzamide] results in decreased expression of ZNF880 mRNA (PMID 27188386)
- [NOG protein co-treated with Phenylmercuric Acetate co-treated with dorsomorphin co-treated with 4-(5-benzo(1,3)dioxol-5-yl-4-pyridin-2-yl-1H-imidazol-2-yl)benzamide] results in decreased expression of ZNF883 mRNA (PMID 27188386)
- [NOG protein co-treated with Phenylmercuric Acetate co-treated with dorsomorphin co-treated with 4-(5-benzo(1,3)dioxol-5-yl-4-pyridin-2-yl-1H-imidazol-2-yl)benzamide] results in decreased expression of ZNF891 mRNA (PMID 27188386)
- [NOG protein co-treated with Phenylmercuric Acetate co-treated with dorsomorphin co-treated with 4-(5-benzo(1,3)dioxol-5-yl-4-pyridin-2-yl-1H-imidazol-2-yl)benzamide] results in decreased expression of ZNF93 mRNA (PMID 27188386)
- [NOG protein co-treated with Phenylmercuric Acetate co-treated with dorsomorphin co-treated with 4-(5-benzo(1,3)dioxol-5-yl-4-pyridin-2-yl-1H-imidazol-2-yl)benzamide] results in decreased expression of ZRANB3 mRNA (PMID 27188386)
- [NOG protein co-treated with Phenylmercuric Acetate co-treated with dorsomorphin co-treated with 4-(5-benzo(1,3)dioxol-5-yl-4-pyridin-2-yl-1H-imidazol-2-yl)benzamide] results in decreased expression of ZSCAN10 mRNA (PMID 27188386)
- [NOG protein co-treated with Phenylmercuric Acetate co-treated with dorsomorphin co-treated with 4-(5-benzo(1,3)dioxol-5-yl-4-pyridin-2-yl-1H-imidazol-2-yl)benzamide] results in decreased expression of ZSCAN30 mRNA (PMID 27188386)
- [NOG protein co-treated with Phenylmercuric Acetate co-treated with dorsomorphin co-treated with 4-(5-benzo(1,3)dioxol-5-yl-4-pyridin-2-yl-1H-imidazol-2-yl)benzamide] results in decreased expression of ZSCAN31 mRNA (PMID 27188386)
- [NOG protein co-treated with Phenylmercuric Acetate co-treated with dorsomorphin co-treated with 4-(5-benzo(1,3)dioxol-5-yl-4-pyridin-2-yl-1H-imidazol-2-yl)benzamide] results in increased expression of NOG mRNA (PMID 27188386, 27188386)
- [NOG protein co-treated with Phenylmercuric Acetate co-treated with dorsomorphin co-treated with 4-(5-benzo(1,3)dioxol-5-yl-4-pyridin-2-yl-1H-imidazol-2-yl)benzamide] results in increased expression of NPAS3 mRNA (PMID 27188386)
- [NOG protein co-treated with Phenylmercuric Acetate co-treated with dorsomorphin co-treated with 4-(5-benzo(1,3)dioxol-5-yl-4-pyridin-2-yl-1H-imidazol-2-yl)benzamide] results in increased expression of NPC2 mRNA (PMID 27188386)
- [NOG protein co-treated with Phenylmercuric Acetate co-treated with dorsomorphin co-treated with 4-(5-benzo(1,3)dioxol-5-yl-4-pyridin-2-yl-1H-imidazol-2-yl)benzamide] results in increased expression of NPFFR2 mRNA (PMID 27188386)
- [NOG protein co-treated with Phenylmercuric Acetate co-treated with dorsomorphin co-treated with 4-(5-benzo(1,3)dioxol-5-yl-4-pyridin-2-yl-1H-imidazol-2-yl)benzamide] results in increased expression of NPPB mRNA (PMID 27188386)
- [NOG protein co-treated with Phenylmercuric Acetate co-treated with dorsomorphin co-treated with 4-(5-benzo(1,3)dioxol-5-yl-4-pyridin-2-yl-1H-imidazol-2-yl)benzamide] results in increased expression of NPR3 mRNA (PMID 27188386)
- [NOG protein co-treated with Phenylmercuric Acetate co-treated with dorsomorphin co-treated with 4-(5-benzo(1,3)dioxol-5-yl-4-pyridin-2-yl-1H-imidazol-2-yl)benzamide] results in increased expression of NPY mRNA (PMID 27188386)
- [NOG protein co-treated with Phenylmercuric Acetate co-treated with dorsomorphin co-treated with 4-(5-benzo(1,3)dioxol-5-yl-4-pyridin-2-yl-1H-imidazol-2-yl)benzamide] results in increased expression of NQO1 mRNA (PMID 27188386)
- [NOG protein co-treated with Phenylmercuric Acetate co-treated with dorsomorphin co-treated with 4-(5-benzo(1,3)dioxol-5-yl-4-pyridin-2-yl-1H-imidazol-2-yl)benzamide] results in increased expression of NQO2 mRNA (PMID 27188386)
- [NOG protein co-treated with Phenylmercuric Acetate co-treated with dorsomorphin co-treated with 4-(5-benzo(1,3)dioxol-5-yl-4-pyridin-2-yl-1H-imidazol-2-yl)benzamide] results in increased expression of NR0B1 mRNA (PMID 27188386)
- [NOG protein co-treated with Phenylmercuric Acetate co-treated with dorsomorphin co-treated with 4-(5-benzo(1,3)dioxol-5-yl-4-pyridin-2-yl-1H-imidazol-2-yl)benzamide] results in increased expression of NR2C1 mRNA (PMID 27188386)
- [NOG protein co-treated with Phenylmercuric Acetate co-treated with dorsomorphin co-treated with 4-(5-benzo(1,3)dioxol-5-yl-4-pyridin-2-yl-1H-imidazol-2-yl)benzamide] results in increased expression of NR2F1 mRNA (PMID 27188386)
- [NOG protein co-treated with Phenylmercuric Acetate co-treated with dorsomorphin co-treated with 4-(5-benzo(1,3)dioxol-5-yl-4-pyridin-2-yl-1H-imidazol-2-yl)benzamide] results in increased expression of NR2F2-AS1 mRNA (PMID 27188386)
- [NOG protein co-treated with Phenylmercuric Acetate co-treated with dorsomorphin co-treated with 4-(5-benzo(1,3)dioxol-5-yl-4-pyridin-2-yl-1H-imidazol-2-yl)benzamide] results in increased expression of NR3C1 mRNA (PMID 27188386)
- [NOG protein co-treated with Phenylmercuric Acetate co-treated with dorsomorphin co-treated with 4-(5-benzo(1,3)dioxol-5-yl-4-pyridin-2-yl-1H-imidazol-2-yl)benzamide] results in increased expression of NR3C2 mRNA (PMID 27188386)
- [NOG protein co-treated with Phenylmercuric Acetate co-treated with dorsomorphin co-treated with 4-(5-benzo(1,3)dioxol-5-yl-4-pyridin-2-yl-1H-imidazol-2-yl)benzamide] results in increased expression of NRIP1 mRNA (PMID 27188386)
- [NOG protein co-treated with Phenylmercuric Acetate co-treated with dorsomorphin co-treated with 4-(5-benzo(1,3)dioxol-5-yl-4-pyridin-2-yl-1H-imidazol-2-yl)benzamide] results in increased expression of NRK mRNA (PMID 27188386)
- [NOG protein co-treated with Phenylmercuric Acetate co-treated with dorsomorphin co-treated with 4-(5-benzo(1,3)dioxol-5-yl-4-pyridin-2-yl-1H-imidazol-2-yl)benzamide] results in increased expression of NRP1 mRNA (PMID 27188386)
- [NOG protein co-treated with Phenylmercuric Acetate co-treated with dorsomorphin co-treated with 4-(5-benzo(1,3)dioxol-5-yl-4-pyridin-2-yl-1H-imidazol-2-yl)benzamide] results in increased expression of NRP2 mRNA (PMID 27188386)
- [NOG protein co-treated with Phenylmercuric Acetate co-treated with dorsomorphin co-treated with 4-(5-benzo(1,3)dioxol-5-yl-4-pyridin-2-yl-1H-imidazol-2-yl)benzamide] results in increased expression of NT5C2 mRNA (PMID 27188386)
- [NOG protein co-treated with Phenylmercuric Acetate co-treated with dorsomorphin co-treated with 4-(5-benzo(1,3)dioxol-5-yl-4-pyridin-2-yl-1H-imidazol-2-yl)benzamide] results in increased expression of NT5E mRNA (PMID 27188386)
- [NOG protein co-treated with Phenylmercuric Acetate co-treated with dorsomorphin co-treated with 4-(5-benzo(1,3)dioxol-5-yl-4-pyridin-2-yl-1H-imidazol-2-yl)benzamide] results in increased expression of NTRK2 mRNA (PMID 27188386)
- [NOG protein co-treated with Phenylmercuric Acetate co-treated with dorsomorphin co-treated with 4-(5-benzo(1,3)dioxol-5-yl-4-pyridin-2-yl-1H-imidazol-2-yl)benzamide] results in increased expression of NTS mRNA (PMID 27188386)
- [NOG protein co-treated with Phenylmercuric Acetate co-treated with dorsomorphin co-treated with 4-(5-benzo(1,3)dioxol-5-yl-4-pyridin-2-yl-1H-imidazol-2-yl)benzamide] results in increased expression of NXPE3 mRNA (PMID 27188386)
- [NOG protein co-treated with Phenylmercuric Acetate co-treated with dorsomorphin co-treated with 4-(5-benzo(1,3)dioxol-5-yl-4-pyridin-2-yl-1H-imidazol-2-yl)benzamide] results in increased expression of NXPH2 mRNA (PMID 27188386)
- [NOG protein co-treated with Phenylmercuric Acetate co-treated with dorsomorphin co-treated with 4-(5-benzo(1,3)dioxol-5-yl-4-pyridin-2-yl-1H-imidazol-2-yl)benzamide] results in increased expression of OCIAD2 mRNA (PMID 27188386)
- [NOG protein co-treated with Phenylmercuric Acetate co-treated with dorsomorphin co-treated with 4-(5-benzo(1,3)dioxol-5-yl-4-pyridin-2-yl-1H-imidazol-2-yl)benzamide] results in increased expression of OGFRL1 mRNA (PMID 27188386)
- [NOG protein co-treated with Phenylmercuric Acetate co-treated with dorsomorphin co-treated with 4-(5-benzo(1,3)dioxol-5-yl-4-pyridin-2-yl-1H-imidazol-2-yl)benzamide] results in increased expression of OLFML1 mRNA (PMID 27188386)
- [NOG protein co-treated with Phenylmercuric Acetate co-treated with dorsomorphin co-treated with 4-(5-benzo(1,3)dioxol-5-yl-4-pyridin-2-yl-1H-imidazol-2-yl)benzamide] results in increased expression of ONECUT2 mRNA (PMID 27188386)
- [NOG protein co-treated with Phenylmercuric Acetate co-treated with dorsomorphin co-treated with 4-(5-benzo(1,3)dioxol-5-yl-4-pyridin-2-yl-1H-imidazol-2-yl)benzamide] results in increased expression of ORMDL2 mRNA (PMID 27188386)
- [NOG protein co-treated with Phenylmercuric Acetate co-treated with dorsomorphin co-treated with 4-(5-benzo(1,3)dioxol-5-yl-4-pyridin-2-yl-1H-imidazol-2-yl)benzamide] results in increased expression of OSBPL10 mRNA (PMID 27188386)
- [NOG protein co-treated with Phenylmercuric Acetate co-treated with dorsomorphin co-treated with 4-(5-benzo(1,3)dioxol-5-yl-4-pyridin-2-yl-1H-imidazol-2-yl)benzamide] results in increased expression of OSBPL3 mRNA (PMID 27188386)
- [NOG protein co-treated with Phenylmercuric Acetate co-treated with dorsomorphin co-treated with 4-(5-benzo(1,3)dioxol-5-yl-4-pyridin-2-yl-1H-imidazol-2-yl)benzamide] results in increased expression of OSMR mRNA (PMID 27188386)
- [NOG protein co-treated with Phenylmercuric Acetate co-treated with dorsomorphin co-treated with 4-(5-benzo(1,3)dioxol-5-yl-4-pyridin-2-yl-1H-imidazol-2-yl)benzamide] results in increased expression of OSR1 mRNA (PMID 27188386)
- [NOG protein co-treated with Phenylmercuric Acetate co-treated with dorsomorphin co-treated with 4-(5-benzo(1,3)dioxol-5-yl-4-pyridin-2-yl-1H-imidazol-2-yl)benzamide] results in increased expression of OSTF1 mRNA (PMID 27188386)
- [NOG protein co-treated with Phenylmercuric Acetate co-treated with dorsomorphin co-treated with 4-(5-benzo(1,3)dioxol-5-yl-4-pyridin-2-yl-1H-imidazol-2-yl)benzamide] results in increased expression of OSTM1 mRNA (PMID 27188386)
